Organism: Homo sapiens
Source: PhosphoSitePlus regulatory sites

Modified sites with a known effect (1):
- K414 ubiquitylation: DFVEVPEkEGYEPHI | function: intracellular localization | PMID 32142649

Protein: UVSSA (UV stimulated scaffold protein A)
UniProt: Q2YD98
